Left side:
- 5-methyluridine(54) in tRNA: GENERIC:10167; reactive part 5-methyluridine 5'-phosphate residue (CHEBI:74447, position 54)
- hydrogen sulfide [hydrosulfide]: CHEBI:29919; formula HS, charge -1; SMILES [SH-]
- ATP [ATP(4−)]: CHEBI:30616; formula C10H12N5O13P3, charge -4; SMILES Nc1ncnc2c1ncn2[C@@H]1O[C@H](COP(=O)([O-])OP(=O)([O-])OP(=O)([O-])[O-])[C@@H](O)[C@H]1O
Right side:
- 5-methyl-2-thiouridine(54) in tRNA: GENERIC:13344; reactive part 5-methyl-2-thiouridine 5'-phosphate residue (CHEBI:136799)
- AMP [adenosine 5'-monophosphate(2−)]: CHEBI:456215; formula C10H12N5O7P, charge -2; SMILES Nc1ncnc2c1ncn2[C@@H]1O[C@H](COP(=O)([O-])[O-])[C@@H](O)[C@H]1O
- diphosphate [diphosphate(3−)]: CHEBI:33019; formula HO7P2, charge -3; SMILES O=P([O-])([O-])OP(=O)([O-])O
Reaction SMILES (left to right): *O[C@H]1[C@@H](O)[C@H](N2C=C(C)C(=O)NC2=O)O[C@@H]1COP(*)(=O)[O-].[H][S-].NC1=NC=NC2=C1N=CN2[C@@H]1O[C@H](COP(=O)([O-])OP(=O)([O-])OP(=O)([O-])[O-])[C@@H](O)[C@H]1O>>*O[C@H]1[C@@H](O)[C@H](N2C=C(C)C(=O)NC2=S)O[C@@H]1COP(*)(=O)[O-].NC1=NC=NC2=C1N=CN2[C@@H]1O[C@H](COP(=O)([O-])[O-])[C@@H](O)[C@H]1O.O=P([O-])([O-])OP(=O)([O-])O
Status: approved, chemically balanced.

Enzymes curated in Swiss-Prot (3 proteins, 3 organisms):
- Pyrococcus horikoshii (strain ATCC 700860 / DSM 12428 / JCM 9974 / NBRC 100139 / OT-3): ttuA, tRNA-5-methyluridine(54) 2-sulfurtransferase (O58038; experimental; PMID:28655838)
- Thermotoga maritima (strain ATCC 43589 / DSM 3109 / JCM 10099 / NBRC 100826 / MSB8): ttuA, tRNA-5-methyluridine(54) 2-sulfurtransferase (Q9WY40; experimental; PMID:28655838)
- Methanocaldococcus jannaschii (strain ATCC 43067 / DSM 2661 / JAL-1 / JCM 10045 / NBRC 100440) (Methanococcus jannaschii): MJ1478, tRNA-5-methyluridine(54) 2-sulfurtransferase (Q58873; by similarity)

Literature: PMID:28655838

These participants make up RHEA:55188: 5-methyluridine(54) in tRNA + hydrogen sulfide + ATP = 5-methyl-2-thiouridine(54) in tRNA + AMP + diphosphate
